# NOTCH signalling
Organism: Homo sapiens
Source: CellChatDB v2

Ligand -> receptor pairs (+ joins subunits):
DLK1 -> NOTCH1 (cell-cell contact; PMID 22353464)
DLK1 -> NOTCH2 (cell-cell contact; PMID 22353464)
DLK1 -> NOTCH3 (cell-cell contact; PMID 22353464)
DLK1 -> NOTCH4 (cell-cell contact; PMID 22353464)
DLL1 -> NOTCH1 (cell-cell contact; PMID 22353464)
DLL1 -> NOTCH3 (cell-cell contact; PMID 22353464)
DLL1 -> NOTCH4 (cell-cell contact; PMID 22353464)
DLL3 -> NOTCH1 (cell-cell contact; PMID 22353464)
DLL3 -> NOTCH2 (cell-cell contact; PMID 22353464)
DLL3 -> NOTCH3 (cell-cell contact; PMID 22353464)
DLL3 -> NOTCH4 (cell-cell contact; PMID 22353464)
DLL4 -> NOTCH1 (cell-cell contact; PMID 22353464)
DLL4 -> NOTCH2 (cell-cell contact; PMID 22353464)
DLL4 -> NOTCH3 (cell-cell contact; PMID 22353464)
DLL4 -> NOTCH4 (cell-cell contact; PMID 22353464)
JAG1 -> NOTCH1 (cell-cell contact; PMID 22353464)
JAG1 -> NOTCH2 (cell-cell contact; PMID 22353464)
JAG1 -> NOTCH3 (cell-cell contact; PMID 22353464)
JAG1 -> NOTCH4 (cell-cell contact; PMID 22353464)
JAG2 -> NOTCH1 (cell-cell contact; PMID 22353464)
JAG2 -> NOTCH2 (cell-cell contact; PMID 22353464)
JAG2 -> NOTCH3 (cell-cell contact; PMID 22353464)
JAG2 -> NOTCH4 (cell-cell contact; PMID 22353464)
DLL1 -> NOTCH2 (cell-cell contact; PMID 22353464)

Ligand-side genes: DLK1 (Protein delta homolog 1); DLL1 (Delta-like protein 1); DLL3 (Delta-like protein 3); DLL4 (Delta-like protein 4); JAG1 (Protein jagged-1); JAG2 (Protein jagged-2)
Receptor genes: NOTCH1 (Neurogenic locus notch homolog protein 1); NOTCH2 (Neurogenic locus notch homolog protein 2); NOTCH3 (Neurogenic locus notch homolog protein 3); NOTCH4 (Neurogenic locus notch homolog protein 4)